2,2-dichloro-1,1,1-trifluoroethane
Rattus norvegicus, Comparative Toxicogenomics Database, MeSH C067411

2,2-dichloro-1,1,1-trifluoroethane results in decreased activity of protein:
- Cyp2b1, Cyp2b2, Cyp2e1 (PMID 9144458)

Interactions in context:
- CYP2B1 protein affects the metabolism of 2,2-dichloro-1,1,1-trifluoroethane (PMID 11684366)
- CYP2B1 protein results in increased reduction of 2,2-dichloro-1,1,1-trifluoroethane (PMID 9144458)
- CYP2B2 protein affects the metabolism of 2,2-dichloro-1,1,1-trifluoroethane (PMID 11684366)
- CYP2B2 protein results in increased reduction of 2,2-dichloro-1,1,1-trifluoroethane (PMID 9144458)
- allyl sulfide inhibits the reaction [CYP2E1 protein results in increased metabolism of 2,2-dichloro-1,1,1-trifluoroethane] (PMID 7956723)
- CYP2E1 protein affects the metabolism of 2,2-dichloro-1,1,1-trifluoroethane (PMID 11322177, 11684366, 8199305)
- CYP2E1 protein results in increased metabolism of 2,2-dichloro-1,1,1-trifluoroethane (PMID 7956723)
- CYP2E1 protein results in increased reduction of 2,2-dichloro-1,1,1-trifluoroethane (PMID 9144458)
